MNXR182224: RXN-13040.c.metaexp.NAD_NADH

Reaction: NADH + H(+) + 5-dehydro-4-deoxy-D-glucuronate = 2-dehydro-3-deoxy-D-gluconate + NAD(+)
Mass and charge balanced.
Compounds:
- NADH (MNXM10; chebi:57945), C21H27N7O14P2, charge -2, SMILES NC(=O)C1=CN([C@@H]2O[C@H](COP(=O)([O-])OP(=O)([O-])OC[C@H]3O[C@@H](N4C=NC5=C4N=CN=C5N)[C@H](O)[C@@H]3O)[C@@H](O)[C@H]2O)C=CC1
- H(+) (MNXM1; mnx:PROTON), H, charge 1, SMILES [H+]
- 5-dehydro-4-deoxy-D-glucuronate (MNXM729033; chebi:17117), C6H7O6, charge -1, SMILES O=C[C@H](O)[C@@H](O)CC(=O)C(=O)[O-]
- 2-dehydro-3-deoxy-D-gluconate (MNXM440; chebi:57990), C6H9O6, charge -1, SMILES O=C([O-])C(=O)C[C@H](O)[C@H](O)CO
- NAD(+) (MNXM8; chebi:57540), C21H26N7O14P2, charge -1, SMILES NC(=O)C1=CC=C[N+]([C@@H]2O[C@H](COP(=O)([O-])OP(=O)([O-])OC[C@H]3O[C@@H](N4C=NC5=C4N=CN=C5N)[C@H](O)[C@@H]3O)[C@@H](O)[C@H]2O)=C1

The same reaction in each source database:
- ModelSEED rxn37175 (RXN-13040.c.metaexp.NAD_NADH): NADH + H+ + 5-keto-4-deoxyuronate = NAD + 2-keto-3-deoxygluconate
